Pathway: isopentenyl diphosphate biosynthesis via DXP pathway
Organism: Nitrobacter hamburgensis (strain DSM 10229 / NCIMB 13809 / X14)

Class: Isoprenoid biosynthesis

Sub-pathway: isopentenyl diphosphate from 1-deoxy-D-xylulose 5-phosphate
Step 1 of 6: 1-deoxy-D-xylulose 5-phosphate reductoisomerase, gene dxr (Nham_1700), UniProt Q1QMN1, EC 1.1.1.267
  1-deoxy-D-xylulose 5-phosphate + NADPH + H(+) => 2-C-methyl-D-erythritol 4-phosphate + NADP(+) [RHEA:13717]
  Cofactors: Mg(2+), Mn(2+)
  Function: Catalyzes the NADPH-dependent rearrangement and reduction of 1-deoxy-D-xylulose-5-phosphate (DXP) to 2-C-methyl-D-erythritol 4-phosphate (MEP).
  Evidence for the pathway: by sequence model
Step 2 of 6: Bifunctional enzyme IspD/IspF, gene ispDF (Nham_1834), UniProt Q1QM99, EC 2.7.7.60, 4.6.1.12
  2-C-methyl-D-erythritol 4-phosphate + CTP + H(+) = 4-CDP-2-C-methyl-D-erythritol + diphosphate [RHEA:13429]
  4-CDP-2-C-methyl-D-erythritol 2-phosphate = 2-C-methyl-D-erythritol 2,4-cyclic diphosphate + CMP [RHEA:23864]
  Cofactors: a divalent metal cation
  Function: Bifunctional enzyme that catalyzes the formation of 4-diphosphocytidyl-2-C-methyl-D-erythritol from CTP and 2-C-methyl-D-erythritol 4-phosphate (MEP) (IspD), and catalyzes the conversion of 4-diphosphocytidyl-2-C-methyl-D-erythritol 2-phosphate (CDP-ME2P) to 2-C-methyl-D-erythritol 2,4-cyclodiphosphate (ME-CPP) with a corresponding release of cytidine 5-monophosphate (CMP) (IspF).
  Evidence for the pathway: by sequence model
Step 3 of 6: 4-diphosphocytidyl-2-C-methyl-D-erythritol kinase, gene ispE (Nham_3216), UniProt Q1QIJ6, EC 2.7.1.148
  4-CDP-2-C-methyl-D-erythritol + ATP = 4-CDP-2-C-methyl-D-erythritol 2-phosphate + ADP + H(+) [RHEA:18437]
  Evidence for the pathway: by sequence model
Step 4 of 6: Bifunctional enzyme IspD/IspF, gene ispDF (Nham_1834), UniProt Q1QM99, EC 2.7.7.60, 4.6.1.12
  2-C-methyl-D-erythritol 4-phosphate + CTP + H(+) = 4-CDP-2-C-methyl-D-erythritol + diphosphate [RHEA:13429]
  4-CDP-2-C-methyl-D-erythritol 2-phosphate = 2-C-methyl-D-erythritol 2,4-cyclic diphosphate + CMP [RHEA:23864]
  Cofactors: a divalent metal cation
  Evidence for the pathway: by sequence model
Step 5 of 6: 4-hydroxy-3-methylbut-2-en-1-yl diphosphate synthase (flavodoxin), gene ispG (Nham_0620), UniProt Q1QQI9, EC 1.17.7.3
  (2E)-4-hydroxy-3-methylbut-2-enyl diphosphate + oxidized [flavodoxin] + H2O + 2 H(+) = 2-C-methyl-D-erythritol 2,4-cyclic diphosphate + reduced [flavodoxin] [RHEA:43604]
  Cofactors: [4Fe-4S] cluster
  Evidence for the pathway: by sequence model
